Gibberellin A14 aldehyde (cpd08651) in ModelSEED biochemistry

formula C20H27O4, charge -1, mass 331.0; SMILES C=C1C[C@]23C[C@H]1CC[C@H]2[C@]1(C)CC[C@H](O)[C@@](C)(C(=O)[O-])[C@H]1[C@@H]3C=O; InChIKey YMDYUWHAQBYOMU-HYAYUQHRSA-M

Synonyms: GA14-aldehyde; gibberellin A14-aldehyde

KEGG C11853; MetaCyc CPD-6227; ChEBI 143960

Formed in:
- Gibberellin A12 aldehyde => Gibberellin A14 aldehyde (rxn04214)
- NADPH + O2 + H+ + Gibberellin A12 aldehyde => H2O + NADP + Gibberellin A14 aldehyde (rxn24172, EC 1.14.11.-)
- NADPH + O2 + Gibberellin A12 aldehyde => NADP + Gibberellin A14 aldehyde (rxn30876)
- O2 + Gibberellin A12 aldehyde + Reduced flavin <=> H2O + H+ + Gibberellin A14 aldehyde + Flavin (rxn42987)
Consumed in:
- Gibberellin A14 aldehyde => Gibberellin A14 (rxn04212)
- NADPH + O2 + Gibberellin A14 aldehyde => H2O + NADP + Gibberellin A14 (rxn24175, EC 1.14.11.-)
- O2 + Gibberellin A14 aldehyde + Reduced flavin <=> H2O + 2 H+ + Gibberellin A14 + Flavin (rxn41755)
- O2 + 2-Oxoglutarate + Gibberellin A14 aldehyde => CO2 + Succinate + H+ + Gibberellin A14 (rxn54935)